TUBB6: pathway-derived functional interactions
Reactome functional interaction network. Organism: Homo sapiens.

TUBB6 is acted on by [catalysis, same complex] HTT.
TUBB6 is functionally linked, without direction, to [same complex, shared input] CCT2, CCT3, CCT4, CCT5, CCT6A, CCT7, CCT8, PFDN1, PFDN2, PFDN4, PFDN5, PFDN6, TBCA, TBCC, TBCD, TBCE, TCP1, TUBA1A, TUBA1B, TUBA1C, TUBA3D, TUBA3E, TUBA4A, TUBA4B, TUBA8, TUBAL3, VBP1.
TUBB6 is functionally linked, without direction, to [same complex] DCTN1, DNAH3, DNAH5, DNAH7, DNAH8, DNAI2, DNAL4, DYNC1H1, DYNC1I1, DYNC1I2, DYNC1LI1, DYNC1LI2, DYNLL1, DYNLL2, HAP1.
TUBB6 is inhibited by (-) [inhibition] ARL2.